Organism: Bradyrhizobium diazoefficiens (strain JCM 10833 / BCRC 13528 / IAM 13628 / NBRC 14792 / USDA 110)

Sub-pathway: (S)-malate from isocitrate
Step 2 of 2: Malate synthase G, gene glcB (bll1474), UniProt Q89UE3, EC 2.3.3.9
  glyoxylate + acetyl-CoA + H2O = (S)-malate + CoA + H(+) [RHEA:18181]
  Cofactors: Mg(2+)
  Location: Cytoplasm
  Function: Involved in the glycolate utilization. Catalyzes the condensation and subsequent hydrolysis of acetyl-coenzyme A (acetyl-CoA) and glyoxylate to form malate and CoA.
  Evidence for the pathway: by sequence model

Pathway: glyoxylate cycle (carbohydrate metabolism) in Bradyrhizobium diazoefficiens (strain JCM 10833 / BCRC 13528 / IAM 13628 / NBRC 14792 / USDA 110).
